UMP biosynthesis via de novo pathway in Methanocaldococcus jannaschii (strain ATCC 43067 / DSM 2661 / JAL-1 / JCM 10045 / NBRC 100440) (Methanococcus jannaschii)

Class: Pyrimidine metabolism

Sub-pathway: (S)-dihydroorotate from bicarbonate
Step 1 of 3: Carbamoyl phosphate synthase small chain, gene carA (MJ1019), UniProt Q58425, EC 6.3.5.5
  hydrogencarbonate + L-glutamine + 2 ATP + H2O = carbamoyl phosphate + L-glutamate + 2 ADP + phosphate + 2 H(+) [RHEA:18633]
  L-glutamine + H2O = L-glutamate + NH4(+) [RHEA:15889]
  Evidence for the pathway: by sequence model
Step 1 of 3: Carbamoyl phosphate synthase large chain, N-terminal section, gene carB1 (MJ1378), UniProt Q58773, EC 6.3.4.16, 6.3.5.5
  hydrogencarbonate + L-glutamine + 2 ATP + H2O = carbamoyl phosphate + L-glutamate + 2 ADP + phosphate + 2 H(+) [RHEA:18633]
  hydrogencarbonate + NH4(+) + 2 ATP = carbamoyl phosphate + 2 ADP + phosphate + 2 H(+) [RHEA:18029]
  Cofactors: Mg(2+), Mn(2+)
  Evidence for the pathway: by similarity
Step 1 of 3: Carbamoyl phosphate synthase large chain, C-terminal section, gene carB2 (MJ1381), UniProt Q58776, EC 6.3.4.16, 6.3.5.5
  hydrogencarbonate + L-glutamine + 2 ATP + H2O = carbamoyl phosphate + L-glutamate + 2 ADP + phosphate + 2 H(+) [RHEA:18633]
  hydrogencarbonate + NH4(+) + 2 ATP = carbamoyl phosphate + 2 ADP + phosphate + 2 H(+) [RHEA:18029]
  Cofactors: Mg(2+), Mn(2+)
  Function: Large subunit of the glutamine-dependent carbamoyl phosphate synthetase (CPSase). CPSase catalyzes the formation of carbamoyl phosphate from the ammonia moiety of glutamine, carbonate, and phosphate donated by ATP, constituting the first step of 2 biosynthetic pathways, one leading to arginine and/or urea and the other to pyrimidine nucleotides. The large subunit (synthetase) binds the substrates ammonia (free or transferred from glutamine from the small subunit), hydrogencarbonate and ATP and carries out an ATP-coupled ligase reaction, activating hydrogencarbonate by forming carboxy phosphate which reacts with ammonia to form carbamoyl phosphate.
  Evidence for the pathway: by similarity
Step 2 of 3: Aspartate carbamoyltransferase catalytic subunit, gene pyrB (MJ1581), UniProt Q58976, EC 2.1.3.2
  carbamoyl phosphate + L-aspartate = N-carbamoyl-L-aspartate + phosphate + H(+) [RHEA:20013] PMID:10748118
  Function: Catalyzes the condensation of carbamoyl phosphate and aspartate to form carbamoyl aspartate and inorganic phosphate, the committed step in the de novo pyrimidine nucleotide biosynthesis pathway.
  Evidence for the pathway: experimental (PMID:10748118)
Step 3 of 3: Dihydroorotase, gene pyrC (MJ1490), UniProt Q58885, EC 3.5.2.3
  (S)-dihydroorotate + H2O = N-carbamoyl-L-aspartate + H(+) [RHEA:24296]
  Cofactors: Zn(2+)
  Function: Catalyzes the reversible cyclization of carbamoyl aspartate to dihydroorotate.
  Evidence for the pathway: by sequence model

Sub-pathway: orotate from (S)-dihydroorotate (NAD(+) route)
Step 1 of 1: Dihydroorotate dehydrogenase B (NAD(+)), catalytic subunit, gene pyrD (MJ0654), UniProt Q58070, EC 1.3.1.14
  (S)-dihydroorotate + NAD(+) = orotate + NADH + H(+) [RHEA:13513]
  Cofactors: FMN
  Location: Cytoplasm
  Function: Catalyzes the conversion of dihydroorotate to orotate with NAD(+) as electron acceptor.
Step 1 of 1: Probable dihydroorotate dehydrogenase B (NAD(+)), electron transfer subunit, gene pyrK (MJ1446), UniProt Q58841
  Cofactors: [2Fe-2S] cluster, FAD
  Function: Responsible for channeling the electrons from the oxidation of dihydroorotate from the FMN redox center in the PyrD type B subunit to the ultimate electron acceptor NAD(+).
  Evidence for the pathway: by sequence model

Sub-pathway: UMP from orotate
Step 1 of 2: Orotate phosphoribosyltransferase, gene pyrE (MJ1109), UniProt Q58509, EC 2.4.2.10
  orotidine 5'-phosphate + diphosphate = orotate + 5-phospho-alpha-D-ribose 1-diphosphate [RHEA:10380]
  Cofactors: Mg(2+)
  Function: Catalyzes the transfer of a ribosyl phosphate group from 5-phosphoribose 1-diphosphate to orotate, leading to the formation of orotidine monophosphate (OMP).
  Evidence for the pathway: by sequence model
Step 2 of 2: Orotidine 5'-phosphate decarboxylase, gene pyrF (MJ0252), UniProt Q57700, EC 4.1.1.23
  orotidine 5'-phosphate + H(+) = UMP + CO2 [RHEA:11596]
  Function: Catalyzes the decarboxylation of orotidine 5'-monophosphate (OMP) to uridine 5'-monophosphate (UMP).
  Evidence for the pathway: by sequence model
